2,3,7,8-tetrachlorodibenzofuran
Salmo salar, Comparative Toxicogenomics Database, MeSH C014211

2,3,7,8-tetrachlorodibenzofuran results in increased expression of mRNA:
- CYP1A (PMID 19607907)
